Pathway figure: Model depicting the suggested signaling pathway modulated by CSs to inhibit HIV-1 gene expression
Paper: Cardiac glycoside/aglycones inhibit HIV-1 gene expression by a mechanism requiring MEK1/2-ERK1/2 signaling. Raymond W. Wong, et al. Sci Rep. 2018;8:850. PMC5770468, F8
Candidate Homo sapiens genes, from OCR of the figure and alias matching: CS, EGFR, GRB2, SRC, MAPKAPK2
Candidate Mus musculus genes, from OCR of the figure and alias matching: Cs, ras, Egfr, Grb2, Src, Mapkapk2

Caption: Model depicting the suggested signaling pathway modulated by CSs to inhibit HIV-1 gene expression. Although all CSs tested induce intracellular Ca2+ flux (left, gray) as well as activation of PLC-IP3R-Ca2+, PI3K-AKT, and JNK/p38 MAPK signaling via the NKA signalosome (right, gray), this study supports the hypothesis that CSs suppress HIV-1 gene expression in part through the MEK1/2-ERK1/2 signaling pathway (black), in a manner which is independent of NCX-mediated Ca2+ influx responsible for potential Ca2+ overload of the sarco-/endoplasmic reticulum (SR/ER) and triggering of toxicity/arrhythmias in patients.
